Curated chemical-gene interactions, Comparative Toxicogenomics Database
Organism: Bos taurus

The compound results in decreased activity of protein:
- GSK3B (PMID 19486905)

Compound: 3-(3-chloro-4-hydroxyphenylamino)-4-(4-nitrophenyl)-1H-pyrrole-2,5-dione (MeSH C417520)
